Causal activity model. Organism: Mus musculus.

1. activity of Fchsd1 [PMID 34168078]
   occurs in: lung [PMID 34168078]
   is causally upstream of or within inflammatory response [PMID 34168078]

2. activity of Fchsd1 [PMID 34168078]
   occurs in: lung [PMID 34168078]
   is causally upstream of or within apoptotic process [PMID 34168078]

3. activity of Fchsd1 [PMID 34168078]
   occurs in: lung [PMID 34168078]
   is causally upstream of or within gene expression [PMID 34168078]

4. activity of Fchsd1 [PMID 34168078]
   is causally upstream of or within response to peptide [PMID 34168078]

5. activity of Fchsd1 [PMID 34168078]
   is causally upstream of or within import into nucleus [PMID 34168078]

6. activity of Fchsd1 [PMID 34168078]
   is causally upstream of or within response to hydrogen peroxide [PMID 34168078]

7. protein binding, enabled by Fchsd1 [PMID 34168078]
   occurs in: cytosol [PMID 34168078]

8. protein binding, enabled by Nfe2l2 [PMID 34168078]
   occurs in: cytosol [PMID 34168078]

9. protein binding, enabled by Snx9 [PMID 34168078]
   occurs in: cytosol [PMID 34168078]

Gene products: Fchsd1, Nfe2l2, Snx9

Model: Fchsd1, Nfe2l2, Snx9 mouse PMID:34168078